# Anabaenopeptilide 90A
KEGG compound C15691

## Properties
* Formula: C46H64N8O14
* Exact mass: 952.4542
* Mol weight: 953.04
* Sequence: 0 Gln  1 Thr  2 Hty  3 Ahp  4 Thr  5 Tyr  6 Ile (Cyclization: 1-6)
* Type: NRP
* Organism: Anabaena circinalis 90
* Gene: 0-1 adpA [UP:Q9K5M2]; 2-5 adpB [UP:Q9K5M1]; 6 adpD [UP:Q9K5L9]

## Comment
* 0 Gln is modified by formyl. (i.e. Formylglutamine)
* 5 Tyr is modified by N,O-dimethyl. (i.e. N,O-Dimethyltyrosine, diMeTyr)

## Cross-references
* PubChem: 47205017
* KNApSAcK: C00031595
* NIKKAJI: J1.428.034K
